Pathway: L-leucine biosynthesis
Organism: Jannaschia sp. (strain CCS1)

Class: Amino-acid biosynthesis

Sub-pathway: L-leucine from 3-methyl-2-oxobutanoate
Step 2 of 4: 3-isopropylmalate dehydratase large subunit, gene leuC (Jann_0135), UniProt Q28W60, EC 4.2.1.33
  (2R,3S)-3-isopropylmalate = (2S)-2-isopropylmalate [RHEA:32287]
  Cofactors: [4Fe-4S] cluster
  Evidence for the pathway: by sequence model
Step 2 of 4: 3-isopropylmalate dehydratase small subunit, gene leuD (Jann_0123), UniProt Q28W72, EC 4.2.1.33
  (2R,3S)-3-isopropylmalate = (2S)-2-isopropylmalate [RHEA:32287]
  Function: Catalyzes the isomerization between 2-isopropylmalate and 3-isopropylmalate, via the formation of 2-isopropylmaleate.
  Evidence for the pathway: by sequence model
Step 3 of 4: 3-isopropylmalate dehydrogenase, gene leuB (Jann_0128), UniProt Q28W67, EC 1.1.1.85
  (2R,3S)-3-isopropylmalate + NAD(+) = 4-methyl-2-oxopentanoate + CO2 + NADH [RHEA:32271]
  Cofactors: Mg(2+), Mn(2+)
  Location: Cytoplasm
  Evidence for the pathway: by sequence model
